Type: chemical
Organism: Homo sapiens

Targets:
- [this chemical] down-regulates the activity of CSF1R by chemical inhibition. PMID 17367763
- [this chemical] down-regulates FLT1 by chemical inhibition. PMID 21423276, PMID 20185585, PMID 21993628
- [this chemical] down-regulates the activity of FLT3 by chemical inhibition. PMID 20570526, PMID 22037378
- [this chemical] down-regulates FLT3 by chemical inhibition. PMID 20185585, PMID 21423276, PMID 21993628
- [this chemical] down-regulates the activity of FLT4 by chemical inhibition. PMID 20570526
- [this chemical] down-regulates FLT4 by chemical inhibition. PMID 21993628, PMID 20185585
- [this chemical] down-regulates the activity of KDR by chemical inhibition. PMID 20570526, PMID 22037378
- [this chemical] down-regulates KDR by chemical inhibition. PMID 21993628, PMID 20185585, PMID 21423276
- [this chemical] down-regulates KIT by chemical inhibition. PMID 21993628
- [this chemical] down-regulates the activity of KIT by chemical inhibition. PMID 22037378, PMID 20570526
- [this chemical] down-regulates PDGFRA by chemical inhibition. PMID 20185585, PMID 21423276
- [this chemical] down-regulates PDGFRB by chemical inhibition. PMID 21993628, PMID 20185585, PMID 21423276

Regulator: sunitinib
Identifier: CHEBI:38940